MNXR203596: reaction in the MetaNetX namespace

Reaction: 2 piceatannolquinone + 2 H2O = 2 piceatannol + O2
Mass and charge balanced.
Compounds:
- piceatannolquinone (MNXM1412176; chebi:232396), C14H10O4, charge 0, SMILES O=C1C=CC(/C=C/C2=CC(O)=CC(O)=C2)=CC1=O
- H2O (WATER; mnx:WATER), H2O, charge 0, SMILES [H]O[H]
- piceatannol (MNXM727679; chebi:28814), C14H12O4, charge 0, SMILES OC1=CC(O)=CC(/C=C/C2=CC(O)=C(O)C=C2)=C1
- O2 (MNXM735438; chebi:15379), O2, charge 0, SMILES O=O

The same reaction in each source database:
- Rhea 82551: 2 piceatannol + O2 = 2 piceatannolquinone + 2 H2O
